Organism: Streptococcus pyogenes serotype M1

Sub-pathway: XMP from xanthine
Step 1 of 1: Xanthine phosphoribosyltransferase, gene xpt (SPy_1136), UniProt Q99ZQ0, EC 2.4.2.22
  XMP + diphosphate = xanthine + 5-phospho-alpha-D-ribose 1-diphosphate [RHEA:10800]
  Location: Cytoplasm
  Evidence for the pathway: by sequence model

Pathway: XMP biosynthesis via salvage pathway (purine metabolism) in Streptococcus pyogenes serotype M1.
